GON7: pathway-derived functional interactions
Reactome functional interaction network. Organism: Homo sapiens.

- GON7 is functionally linked, without direction, to [same complex] LAGE3, OSGEP, TP53RK, TPRKB.